Regulated entity: LILRB4
Type: protein
Organism: Homo sapiens
Identifier: Q8NHJ6
Protein name: Leukocyte immunoglobulin-like receptor subfamily B member 4

Curated causal relations that act on it:
1. sirolimus (chemical) represses the expression of LILRB4 (indirect).
  Evidence (PMID 18652845; Homo sapiens): Although RAPA downregulated ILT2, ILT3 and ILT4 expression in DC, the inhibition of T cell proliferation by RAPA-treated DC is predominantly due to the reduction of CD40, CD80 and CD86 expression rather than the propensity to generate FoxP3 expressing regulatory cells.